Reaction: H2O + N-Chloroacetyl-alpha-L-phenylalanine <-> L-Phenylalanine + Chloroacetic acid (SABIO-RK)

Lactococcus lactis subsp. cremoris: aminoacylase (EC 3.5.1.14), Q9AH13. Source: Purification and characterisation of a lactococcal aminoacylase (PMID 12682714).
  - H2O + N-Chloroacetyl-alpha-L-phenylalanine => L-Phenylalanine + Chloroacetic acid; rate law Michaelis-Menten; recombinant; pH 7, 30 °C; concentration(unknown compound) 0.02 mg/ml, Vmax 0.006658 ± 0.0004667 mol s^-1 g^-1, concentration(N-Chloroacetyl-alpha-L-phenylalanine) 0.001 to 0.04 M, Km(N-Chloroacetyl-alpha-L-phenylalanine) 0.0014 ± 0.0001 M